Organism: Homo sapiens

Subunits:
Syntaxin-7 (STX7, UniProt O15400). May be involved in protein trafficking from the plasma membrane to the early endosome (EE) as well as in homotypic fusion of endocytic organelles. Mediates the endocytic trafficking from early endosomes to late endosomes and lysosomes.
Vacuolar protein sorting-associated protein 11 homolog (VPS11, UniProt Q9H270). May play a role in vesicle-mediated protein trafficking to lysosomal compartments and in membrane docking/fusion reactions of late endosomes/lysosomes.
Vacuolar protein sorting-associated protein 18 homolog (VPS18, UniProt Q9P253). May play a role in vesicle-mediated protein trafficking to lysosomal compartments and in membrane docking/fusion reactions of late endosomes/lysosomes.

Enzyme or complex: Class C Vps complex (VPS11, VPS18, STX7)